# UvrB pre-incision complex
Organism: Escherichia coli K-12
Complex Portal accession: CPX-2152
Also called: UvrB DNA damage recognition complex; UvrB nucleotide-excision repair, preincision complex
Assembly: Homodimer

Helicase that couples ATP binding and hydrolysis with domain motion to implement 5'->3' ssDNA translocase activity. The UvrB DNA pre‐incision complex is part of the UvrABC repair system that catalyzes the recognition and processing of DNA lesions. Upon binding of the UvrAB complex (CPX-2151) to a putative damaged site, the DNA wraps around one of the uvrB subunits. If a lesion is found the uvrA subunits dissociate and the UvrB-DNA preincision complex is formed. This complex is subsequently bound by uvrC (P0A8G0) and one of the UvrB monomers is released (CPX-2153). If no lesion is found, the DNA wraps around the other uvrB subunit that will check the other stand for damage.

Properties: The C-terminal end of uvrB, consisting of a helix-loop-helix fold which is stabilised by the packing of hydrophobic side-chains between helices, is crucial for dimer stability but not for DNA binding.

Gene Ontology: excinuclease repair complex (GO:0009380); damaged DNA binding (GO:0003684); nucleotide-excision repair, preincision complex assembly (GO:0006294)

Components:
uvrB (UvrABC system protein B, UniProt P0A8F8), 2 copies

PDB structures: 1QOJ, 1E52
Evidence: physical interaction evidence used in manual assertion (ECO:0000353); intact:EBI-15528658
References: PMID 33477956